# DUSP28
Organism: Homo sapiens
Identifier: Q4G0W2
Protein name: Dual specificity phosphatase 28

Regulation collected from pathway and interaction resources:
AR (Androgen receptor) regulates transcription of DUSP28 [HTRIdb; PMID 20610535]

Intercellular roles and location: intracellular